Organisms with evidence: Escherichia coli str. K-12 substr. MG1655, Arabidopsis thaliana, Streptomyces lavendulae subsp. lavendulae
Source: MetaCyc
The source copy stores no step order; order and directions below are inferred from shared metabolites.

Reactions in order:
1. L-serine + acetyl-CoA => O-acetyl-L-serine + coenzyme A (EC 2.3.1.30)
   enzyme: serine acetyltransferase [Escherichia coli], encoded by cysE (b3607); inhibited by glycine (competitive), L-cysteine (competitive), L-alanine, L-serine; located in cytosol
   enzyme: serine acetyltransferase [Arabidopsis thaliana], encoded by SAT1 (At1g55920), SAT1-a (At3g13110)
   enzyme: serine O-acetyltransferase [Streptomyces lavendulae], encoded by dcsE (D2Z028)
   enzyme: serine acetyltransferase [Arabidopsis thaliana], encoded by SAT52 (At5g56760); inhibited by L-cysteine (allosteric)
2. O-acetyl-L-serine + isoxazolin-5-one => 3-(5-oxoisoxazolin-2-yl)-L-alanine + acetate + H+ (EC 2.5.1.118)
   enzyme: cyanoalanine synthase, gene not recorded
3. 3-(5-oxoisoxazolin-2-yl)-L-alanine => L-2,3-diaminopropanoate
   no enzyme is linked to this step in the database
4. L-2,3-diaminopropanoate + oxalyl-CoA => N-3-oxalyl-L-2,3-diaminopropanoate + coenzyme A + H+ (EC 2.3.1.58)
   no enzyme is linked to this step in the database

Genes (5): cysE, SAT1, dcsE, SAT1-a, SAT52

Pathway name: N-3-oxalyl-L-2,3-diaminopropanoate biosynthesis

Identifier: PWY-8071
Pathway class: Amine Biosynthesis; Toxin Biosynthesis
Expected taxonomic range: Lathyrus
